Ortholog: tropomyosin 2
KEGG ortholog K10374
Symbol: TPM2

## Pathways
- Cardiac muscle contraction (map04260)
- Adrenergic signaling in cardiomyocytes (map04261)
- Motor proteins (map04814)
- Cytoskeleton in muscle cells (map04820)
- Hypertrophic cardiomyopathy (map05410)
- Dilated cardiomyopathy (map05414)

## Diseases
- Nemaline myopathy (H00698)
- Cap myopathy (H00702)
- Distal arthrogryposis (H00811)
- Congenital myopathy (H01810)

## Functional classification
- KEGG Orthology (KO) > Brite Hierarchies > Protein families: signaling and cellular processes > Cytoskeleton proteins
- Cytoskeleton proteins > Eukaryotic cytoskeleton proteins > Actin filaments / Microfilaments > Actin-binding proteins > Tropomyosins

## Genes in model organisms
- Homo sapiens (human): TPM2
- Mus musculus (house mouse): Tpm2
- Drosophila melanogaster (fruit fly): Tm2
- Rattus norvegicus (rat): Tpm2
- Danio rerio (zebrafish): tpm2

## Cross-references
- GO: 0005862

## References
- Perry SV. Vertebrate tropomyosin: distribution, properties and function. J Muscle Res Cell Motil 22:5-49 (2001) doi:10.1023/A:1010303732441
